Transcription factor: MYBBP1A (MYB binding protein 1a)
Species: Homo sapiens
Database: CollecTRI
Content: signed transcription factor to target gene interactions collected from curated and text-mined resources

Targets with no sign in the literature, counted as activated by default (1):
- SFTPB (surfactant protein B): TRRUST; PMID 11274148
